Reaction: NADH + 3-oxohexadecanoyl-CoA + H(+) = (3S)-hydroxyhexadecanoyl-CoA + NAD(+)
Mass and charge balanced.
Compounds:
- NADH (MNXM10; chebi:57945), C21H27N7O14P2, charge -2, SMILES NC(=O)C1=CN([C@@H]2O[C@H](COP(=O)([O-])OP(=O)([O-])OC[C@H]3O[C@@H](N4C=NC5=C4N=CN=C5N)[C@H](O)[C@@H]3O)[C@@H](O)[C@H]2O)C=CC1
- 3-oxohexadecanoyl-CoA (MNXM1104713; chebi:57349), C37H60N7O18P3S, charge -4, SMILES CCCCCCCCCCCCCC(=O)CC(=O)SCCNC(=O)CCNC(=O)[C@H](O)C(C)(C)COP(=O)([O-])OP(=O)([O-])OC[C@H]1O[C@@H](N2C=NC3=C2N=CN=C3N)[C@H](O)[C@@H]1OP(=O)([O-])[O-]
- H(+) (MNXM1; mnx:PROTON), H, charge 1, SMILES [H+]
- (3S)-hydroxyhexadecanoyl-CoA (MNXM1364270; chebi:62613), C37H62N7O18P3S, charge -4, SMILES CCCCCCCCCCCCC[C@H](O)CC(=O)SCCNC(=O)CCNC(=O)[C@H](O)C(C)(C)COP(=O)([O-])OP(=O)([O-])OC[C@H]1O[C@@H](N2C=NC3=C2N=CN=C3N)[C@H](O)[C@@H]1OP(=O)([O-])[O-]
- NAD(+) (MNXM8; chebi:57540), C21H26N7O14P2, charge -1, SMILES NC(=O)C1=CC=C[N+]([C@@H]2O[C@H](COP(=O)([O-])OP(=O)([O-])OC[C@H]3O[C@@H](N4C=NC5=C4N=CN=C5N)[C@H](O)[C@@H]3O)[C@@H](O)[C@H]2O)=C1

The same reaction in each source database:
- BiGG: (S)-3-Hydroxyhexadecanoyl-CoA + Nicotinamide adenine dinucleotide = 3-Oxohexadecanoyl-CoA + H+ + Nicotinamide adenine dinucleotide - reduced
- BiGG: 3-Oxohexadecanoyl-CoA + H+ + Nicotinamide adenine dinucleotide - reduced = (S)-3-Hydroxyhexadecanoyl-CoA + Nicotinamide adenine dinucleotide
- BiGG: Nicotinamide adenine dinucleotide + (S)-3-Hydroxyhexadecanoyl-CoA = H+ + Nicotinamide adenine dinucleotide - reduced + 3-Oxohexadecanoyl-CoA
- BiGG: H+ + Nicotinamide adenine dinucleotide - reduced + 3-Oxohexadecanoyl-CoA = Nicotinamide adenine dinucleotide + 3S-Hydroxyhexadecanoyl Coenzyme A
- BiGG: 3-Oxohexadecanoyl-CoA + H+ + Nicotinamide adenine dinucleotide - reduced = Nicotinamide adenine dinucleotide + 3S-Hydroxyhexadecanoyl Coenzyme A
- KEGG: (S)-3-Hydroxyhexadecanoyl-CoA + NAD+ <=> 3-Oxopalmitoyl-CoA + NADH + H+
- MetaCyc: (S)-3-hydroxyhexadecanoyl-CoA + NAD+ <=> 3-oxopalmitoyl-CoA + NADH + H+
- Rhea: (3S)-hydroxyhexadecanoyl-CoA + NAD(+) = 3-oxohexadecanoyl-CoA + NADH + H(+)
- SABIO-RK: NAD+ + (S)-3-Hydroxyhexadecanoyl-CoA = NADH + H+ + 3-Oxopalmitoyl-CoA
- ModelSEED: NAD + (S)-3-Hydroxyhexadecanoyl-CoA = NADH + H+ + 3-Oxopalmitoyl-CoA
- ModelSEED: NADH + H+ + 3-Oxopalmitoyl-CoA = NAD + (S)-3-Hydroxyhexadecanoyl-CoA
- VMH: Nicotinamide adenine dinucleotide + (S)-3-Hydroxyhexadecanoyl-CoA => h + Nicotinamide adenine dinucleotide - reduced + 3-oxopalmitoyl-CoA(4-)

Names: 3-hydroxyacyl-CoA dehydrogenase (3-oxohexadecanoyl-CoA); 3-hydroxyacyl-CoA dehydrogenase (C16:0); 3 hydroxyacyl CoA dehydrogenase 3 oxohexadecanoyl CoA peroxisomal; (S)-3-Hydroxyhexadecanoyl Coenzyme A:NAD+ Oxidoreductase; (S)-3-hydroxyhexadecanoyl-CoA:NAD+ oxidoreductase; (S)-3-hydroxypalmitoyl-CoA oxidoreductase; (S)-3-Hydroxyhexadecanoyl-CoA:NAD+ oxidoreductase; R04737; hydroxyacyl-coa dehydrogenase (c16:0); 3-hydroxyacyl-CoA dehydrogenase (3-oxohexadecanoyl-CoA), peroxisomal; HACD7p; R_HACD7m; long-chain-3-hydroxyacyl-CoA dehydrogenase; 3-hydroxyacyl-CoA dehydrogenase
EC numbers: 1.1.1.211 (long-chain-3-hydroxyacyl-CoA dehydrogenase); 1.1.1.35 (3-hydroxyacyl-CoA dehydrogenase)
Source identifiers: BiGG HACD7, BiGG HACD7i, BiGG HACD7m, BiGG HACD7p, BiGG r0714_1, BiGG r0715, KEGG R04737, MetaCyc RXN-14271, Rhea 31159, SABIO-RK 4393, ModelSEED rxn03239, ModelSEED rxn20474, ModelSEED rxn34739, VMH r0714, VMH r0715
MetaNetX MNXR192518
